Regulon: GAT1 regulon (part 4 of 4)
Species: Saccharomyces cerevisiae S288c
Database: YEASTRACT+
Systematic name: YFL021W
Product: Gat1p
Targets: 3959 genes: 141 with DNA binding evidence, 3910 with expression evidence, 92 with both
Sign: positive means that the factor raises the gene's expression

ARO7, YPR064W, SPE3, MED1, YPR071W, LTP1, OPY2, YPR078C, TEF1, GRS2, DIB1, SRP54, NVJ2, ASR1, SYT1, YPR096C, LEC1, TMH18, SNT309, RPC40, MRD1, RGC1, THI22, YPR127W, SCD6,
YPR130C, SPN1, RRP9, MEP3, KAR3, RRP15, NOC4, ASN1, YPR147C, NCE102, SUE1, PIN3, GPH1, TIF3, MRP2, MET16, JIP5, BSP1, YPR172W, CSA1, DPB2, PRP4, SEC23, GDB1, ATG13,
RPO26, MLC2, SKI3, RPC82, QCR2, AQY1, OPT2, ARR2, GDH3, BDH2, ECM1, PEX22, FLC2, AIM2, GEM1, BOL3, PTA1, ERV46, CDC24, YAL037W, RBG1, FUN12, FUN19, PRP45, GIP4,
SNC1, MYO4, FRT2, MAK16, FUN26, FUN30, PSK1, TPD3, NTG1, DEP1, CYS3, SWC3, SPO7, FUN14, VPS8, TFC3, BUD14, KIN3, CDC15, YAT1, SWH1, YBL113C, SRO77, PKC1, SFT2,
ECM21, BNA4, SCS22, TEL1, RPL23A, HOI1, YBL081W, PET112, NUP170, YBL077W, ILS1, KTI11, PRS4, UBP13, SEF1, PRX1, SKT5, SHP1, YBL055C, TOD6, SEC17, MOH1, RRT1, EDE1, COR1,
ECM13, FUI1, ERD2, URA7, MRPL16, YBL036C, STU1, RIB1, PET9, YBL028C, LSM2, NCL1, MCM2, PIM1, APN2, POP8, FUS3, ACH1, RRN6, FMT1, LAA2, ALK2, SLA1, UTP20, HTA2,
ECM15, NTH2, RER2, COQ1, GPI18, UGA2, DSF2, YBR012C, YBR013C, GRX7, CPP1, FUR4, CHS3, OLA1, ETR1, HMT1, SCO1, QDR3, TCM62, ZTA1, FMP23, RFS1, YBR053C, YRO2, MRX18,
TSC3, AKL1, TRM7, CNM1, NRG2, TIP1, BAP2, RPG1, SEC18, TEC1, MIS1, RPL19A, AAC3, YBR085C-A, IST2, RFC5, KHA1, SRS2, SIP4, ARG3, TRL1, IML2, ARP4, SCP160, PRY1,
SMC3, ARG2, YJL070C, UTP18, YJL068C, MPM1, MRPL8, LAS21, NUP82, BNA3, YHC3, IKS1, LOG1, PEP8, TDH1, MTR4, CHM7, UBX6, GYP6, MHP1, NUP192, HCA4, BET4, YKR104W, YBR219C,
LYS20, YER053C-A, LYS21, GIP2, YLL047W

RNA-seq analysis - WT vs TF Mutant (indirect evidence; Hong 2018, PMID 29620523). Strain FY4. Condition: Cells cultured in ammonium-limited chemostats.Strain bearing single GAT1 missense mutations gat1-2 (C331Y). Transcription factor gene mutation. Genes regulated, sign not stated (1920):
SEO1, YAL064W-B, FLO9, YBR089W, TIM12, YBR096W, VPS15, FES1, YMC2, VID24, CMD1, YSA1, CYC8, YBR116C, MUD1, VMA2, OPY1, CCZ1, MEC1, YBR137W, ATG42, BMT2, TBS1, ICS2, AMN1,
TOS1, EXO5, ARL1, PEX32, SSE2, SEC66, SMY2, UMP1, RPS6B, SMP1, YPC1, GDT1, RPS9B, YBR197C, TAF5, DER1, MCM7, YBR206W, DUR12, NGR1, MET8, SDS24, PDB1, TDP1, ROT2,
SWC5, ARC40, VHC1, ABD1, PRP5, THI2, GPX2, ENP1, SRB6, TRS20, YBR259W, SHM1, YPT10, REI1, EFM2, CHK1, PPS1, DPB3, PAF1, SAF1, DUG2, MRPL27, YBR284W, APM3, SUL1,
PHO89, MRC1, KRR1, MIC10, MGR1, PDI1, YCL041C, GLK1, GID7, ATG22, SRO9, RRP7, NFS1, PGS1, YCP4, CIT2, DFP3, ADY2, ADP1, PGK1, CTO1, CWH43, SRD1, PMP1, YCR025C,
NPP1, RIM1, RRP43, TAF2, YCR043C, PER1, IMG1, BUD23, THR4, TAH1, TVS1, ATG15, SOL2, SRB8, ABP1, FIG2, HMRA1, GIT1, YCR099C, EMA35, YCR102C, RDS1, YDL241W, LRG1, GUD1,
AIM6, PHO13, YPD1, PTP1, SHS1, FMP45, RRI1, YDL211C, UGA4, NHP2, GLE1, MRPL11, SEC31, YDL186W, YDL185C-A, GID12, UGA3, NRP1, CDC9, ENT1, DHH1, CMR1, RPC53, NOP14, YDL144C,
RPL41B, CDC53, STF1, RPP1B, VCX1, UBP1, EXP1, YDL118W, NUP84, IWR1, YDL114W, TRM3, RRP42, DUN1, GET3, BUG1, PMT1, RAM1, YDL086W, YDL085C-A, RPP1A, COX9, SYO1, YDL062W, PSA1,
LHP1, STP4, MTF2, PUS9, GPR1, DBP10, PRP9, MPS1, MRX9, YDL023C, GPD1, GPM2, RPN4, OSH2, TSC13, SLX5, ATP16, RMD1, YRB1, RCR2, RAD57, SOK1, SNQ2, PSF1, RAD61,
KCS1, SES1, YDR029W, PST2, MRH1, DET1, DBF4, EMC10, MAK21, YDR061W, RPS13, RRG1, RTR2, DOA4, TPS2, PPH3, TFB5, VPS41, TVP23, SLU7, ILT1, YDR094W, GRX3, BMH2, TMS1,
TMN2, FOB1, TMA64, APC4, KIN1, YDR124W, ECM18, SWF1, FIN1, YDR131C, YCF1, MTQ2, SAN1, SWI5, EKI1, KGD2, GIR2, CPR1, SSY1, CDC37, SUP35, ARG82, CSN9, NVJ3, ATC1,
SND1, SLY1, REF2, YDR199W, YDR203W, MSC2, EBS1, MSS4, UPC2, ADR1, YDR222W, HTB1, HTA1, ADK1, YDR230W, RTN1, MRPL7, SEC26, SNU56, PEX5, TRS23, BTT1, CHL4, RKM4, EXG2,
YDR262W, MTH1, RNH202, RRP45, PHM6, DPP1, SSD1, HDA2, CPR5, HNT2, SUM1, TFB1, SSF2, PIB1, IPK1, OMS1, HIM1, SWA2, DAD4, MRPL35, UTP4, YCG1, YDR327W, SKP1, UBX5,
GPI8, MRX8, SVF1, MRP1, PAL1, YPS7, ATP22, YPQ2, YDR355C, SPC110, GGA1, EAF1, KEI1, CTS2, FRQ1, PHO92, ARH1, LSM6, RGA2, SDH6, ATO3, UBA2, SPT3, SXM1, NCB2,
UTP5, RPB7, MRP20, PDR15, SIZ1, STE14, RRP17, RPL12B, RAD30, SIP1, NPL3, YDR433W, GPI19, APT2, YDR444W, RPS17B, RPS18A, YHP1, TSA2, MFA1, STP1, PKH3, SDC1, UGO1, RPL27B,
JIP4, PEX29, VPS72, RIB3, SLD5, IZH1, MZM1, PUF6, ITR1, RPL37B, PSP1, SMT3, SLF1, AGE1, API2, SNA2, HLR1, CAB1, FDC1, IRC4, YEL077C, RMD6, DLD3, YEL067C, HPA3,
CAN1, HAT2, RPL12A, RML2, TCA17, UTR2, MCM3, BUD16, YEL028W, YEA4, WBP1, MNN1, NOP16, NUG1, NTF2, YER010C, FAA2, GPA2, YAT2, GCD11, CHO1, GAL83, MIG3, FIR1, ZRG8,
EDC2, KRE29, SAH1, CAJ1, RSM18, HOM3, HIS1, FCY2, RPL34A, FCY22, CEM1, GPP2, RRT13, ALD5, ICP55, SER3, YER084W, ILV1, DOT6, RAD51, UBP9, SSA4, NUP157, MAM1, GLE2,
SWI4, LSM4, BOI2, SLX8, SCS2, GLO3, NSA2, LCP5, RPS26B, GLC7, RTR1, PEA2, SPI1, COG3, YER158C, PAB1, DNF1, RPH1, BRR2, RAD24, TMT1, BMH1, FAU1, TOG1, YFL067W,
SNO3, AAD16, AAD6, ALR2, EMP47, FMP32, SEC53, LAM5, RPO41, YFL032W, BST1, BUD27, GAT1, MDJ1, HSP12, IES1, SMC1, BLM10, SEC4, SPB4, RPN11, YFH7, FAR7, YFR012W-A, CMK1,
YFR018C, ROG3, LSB3, HIS2, ULI1, MET10, SMC2, RRT5, RSC8, IRC6, KGD4, YFR056C, ZRT1, FZF1, ZIP2, PDE1, BRR6, RTF1, HAP2, EMC4, SHE10, VID30, OST5, VRG4, EDC1,
SKI8, SIP2, KEX1, MDS3, GCN1, CDC55, RPS26A, STR3, GTS1, MPT5, NUP49, SUA5, SUT1, YIP5, LYS5, PEX14, NUT1, INO80, ARO2, ROG1, GPI10, SEC27, RPL1B, YGL132W, CEG1,
RSM23, CWC23, MET13, CUE3, YGL102C, VPS45, NUP145, NBP35, MIY3, MPC1, AFT1, RPB9, NPY1, ALG2, PYC1, ERV14, YGL052W, MST27, RPT6, HEM2, PNC1, VIR1, MIG1, AGA2, RPL30,
ALK1, GET1, CKB1, BRP1, COG7, SWC4, TFG2, PRP18, STF2, YGR011W, SNU71, YGR018C, UGA1, THG1, RPL26B, BUD9, MTE1, TFC4, SCM4, YGR054W, MUP1, RSC1, LST7, YGR064W, UPF3,
PAC10, YGR079W, SLX9, PIL1, CTT1, NNF2, RRP46, ESP1, TEL2, PCP1, SRB5, VOA1, CLB6, YGR111W, SHY1, YGR114C, SPT6, RPS23A, COG2, YGR122W, ASN2, VSB1, UTP8, SYF2, YGR130C,
PHB1, YGR137W, CBF2, VPS62, BTN2, ENP2, ECL1, NAT2, GPC1, GTO1, PTI1, CHO2, MTR3, NSR1, YGR160W, PEX35, MSM1, YIP1, CBP4, ERG1, TIM13, QCR9, HGH1, BUB1, CRH1,
YGR190C, HIP1, SKI6, FYV8, PCT1, YCH1, TRX2, YGR210C, CCH1, CRM1, TOS2, PHB2, NAS6, KEL2, PEX21, YAP1802, YGR242W, MPC3, SDA1, BRF1, SOL4, ENO1, GND2, MES1, YGR266W,
FOL2, YGR269W, EFG1, RTT102, SCW4, YOR1, BIO2, MAL13, ARN2, DFP4, ARN1, MUP3, RPL8A, ECM29, NPR3, AIM17, OPI1, RPS20, STE20, MRP4, OSH7, QCR10, NEM1, STP2, RPL27A,
YSC84, YSC83, RPS27B, RPN1, YHI9, SLT2, ERC1, YHR033W, PIH1, NEL1, BRL1, PUT2, MSC7, SRB2, NCP1, INM1, SMF2, SSZ1, SSF1, NOP10, OSH3, PPE1, LAM4, RPF1, HXT4,
YHR095W, SFB3, TRA1, SBE22, ERP5, UBA4, FUR1, ARP1, YHR131C, ECM14, IGO2, NSG1, YHR138C, SPS100, RPL42B, DSE2, CRP1, SPO12, RTT107, REC104, KEL1, MPC2, DNA2, MTG2, NMD3,
ATG7, YHR173C, ENO2, FMO1, STB5, SVP26, SSP1, KOG1, PTH1, ERG9, CTF8, NVJ1, AIM46, SMN1, MNL1, SCH9, IMD2, NIT1, YIL163C, SUC2, POT1, COA1, ESL1, MLP2, RPL40A,
ATG32, PAN6, NDC80, REV7, OM45, MET18, RRT14, AYR1, SIM1, QDR2, PRM5, POR2, PFK26, SHQ1, YIL102C, SGA1, FYV10, PRK1, LYS12, UTP25, AVT7, CAB2, AIR1, RCI37, PCI8,
RNR3, FIS1, YRB2, YIL059C, YIL055C, YIL054W, MMF1, SYG1, PIG2, CBR1, PRM2, CAP2, SSM4, EMA17, YIL028W, EMC5, IRR1, RPB3, FAF1, VID28, BAR1, YIL014C-A, DOT5, YIA6, EPS1,
CFD1, SGN1, AIM21, IST3, EGH1, RPR2, MRS1, YVH1, DAL2, DCG1, DAL3, YJL215C, OPT1, YJL211C, NUC1, LAA1, YJL206C, NCE101, PRP21, YJL202C, PHO90, CDC6, YJL193W, RPS14B, RPS22A,
RPL39, MNN5, GON7, RBH1, ATP12, PFD1, ATG27, RPL17B, CPS1, JJJ2, CIS3, INO1, YJL152W, SNA3, TIF2, GLG2, LCB3, PBS2, SPT10, MTC1, ALB1, RPE1, YJL119C, YJL118W, NCA3,
PRM10, GSM1, GSH1, CHS6, SAP185, BBC1, CCT3, NOP9, CYR1, SYS1, COX16, AVT1, MPP10, MRX12, SAG1, APL1, SUI2, MET3, CAL4, PEX39, TES1, REC107, LSM8, BNA1, RAV1,
HUL4, VPS55, SSC1, CYC1, OSM1, RAD7, KCH1, PTK2, CBF1, MNN14, NTA1, HAM1, LIA1, OPI3, MOG1, HOC1, BNA2, AIM24, EAF6, YJR087W, EMC2, BIR1, BUD4, YJR096W, YUH1,
VPS25, URA8, ECM27, ABM1, YMR1, PXP2, STE24, ATP2, ENT3, RSF2, EFM3, MNS1, SGM1, MCM22, TIM8, IML1, MGM101, HMS2, DAL5, YKL222C, FRE2, COS9, JEN1, URA1, OXP1,
SAC1, UBA1, EMC3, LOS1, MNN4, PTK1, MIA40, ACP1, FAT3, MTR2, SPE1, FAS1, PRS1, YKL177W, LST4, EBP2, KKQ8, TPK3, PIR1, PIR3, KDX1, ELF1, RCN1, RPS27A, RSM22,
NNR2, RPC25, SDH3, CTK1, APL2, RMA1, SHE2, SRP21, DGR2, OAC1, SBA1, KTI12, AAT1, SEG2, YKL102C, HSL1, CWP2, CWP1, BUD2, CUE2, MIF2, RRP14, SMY1, PSG1, OSI1,
NUP100, MNR2, MSN4, FBA1, NUP120, TMA19, DEF1, SFK1, ANR2, MMO1, VPS24, UGP1, TUL1, YKL033W-A, IXR1, TFA1, MAK11, RAM2, SWD2, HCS1, ATP7, ARC19, PRP40, CCE1, MRT4,
CAP1, MET14, VPS1, ECM9, MEH1, PRY2, YKR015C, HEL1, YKR018C, VPS51, GCN3, SPO14, DAL80, CAF4, GAP1, YKR041W, UIP5, TRK2, YSR3, TIF1, UTP30, CCP1, YKR070W, DRE2, ECM4,
MTD1, RPF2, NUP133, TVP38, SRP40, RPL40B, UBP11, SIR1, MHT1, MMP1, HSU1, YCT1, RPL8B, VPS13, GRC3, IRC19, YLL032C, HSP104, POM33, YEH1, COX17, MMM1, SFI1, YLR001C, CMS1,
PAM18, RLP24, PSR2, YEH2, IRC25, IZH3, SNF7, AAT2, YLR036C, COX12, STU2, RPS0B, NRS1, OSW2, PER33, FYV7, RFU1, BUD20, YLR076C, FMP25, SIC1, EMP46, GAL2, SRL2, EMP70,
GAA1, XDJ1, GEP5, SUL2, GIS3, IOC2, YLR101C, CCW12, TML25, YLR124W, YLR126C, DCN1, DIP2, ACE2, CKI1, SLX4, NHA1, RMP1, SPE4, PEP3, GID11, STM1, PCD1, YLR152C, ACS2,
SHH4, PUS5, YLR169W, IDP2, CBF5, TFS1, VTA1, SWI6, TOS4, EMG1, ATG26, PWP1, NOP56, HMX1, ENT2, HRD3, CPR6, UTP13, IFH1, BNA5, YLR232W, THI7, CSC1, ERF2, SYM1,
YLR257W, GSY2, LCB5, YPT6, RED1, PDR8, SEC22, YLR269C, DCS1, SMD2, YSH1, YLR279W, ECI1, NNT1, ATP14, YHC1, MET17, STT4, MRPL15, CDC3, EST2, BUD6, MMS22, PEX30, FKS1,
GAS2, RPL26A, ORM2, LUG1, ATG33, YLR358C, NMD4, SSQ1, SEC61, CTF3, NAM2, ART10, CST9, VPS33, DUS3, SEI1, RPL31B, UTP21, VIP1, BER1, INA1, VPS36, YLR419W, URA4, DCK1,
MAG2, CRN1, SEN1, ECM30, CAR2, LSM3, SIR3, GMC2, RPL6B, FPR4, HMG2, LEU3, SST2, YLR456W, NBP1, TUB3, PHO84, YML122C, GTR1, NGL3, NAB6, DAT1, BUL2, YML108W, MDM1,
NUP188, CAC2, YML101C-A, CUE4, TSL1, UTP14, UFO1, AIM33, YML082W, DUS1, CFF1, WAR1, HMG1, TCB3, COG8, ERV41, OGG1, HUG1, SML1, IMD4, SPC2, SUR7, GAL80, AIM32, PRP39,
RRN11, CAT2, LFT1, AMD1, YML034C-A, SRC1, RCF1, USA1, TSA1, APT1, TRM9, UBX2, ERG6, TRM12, VRL1, MVP1, CLU1, BUD22, ERG5, SOK2, PEX9, PEX12, TAP42, RSF1, ARP9,
IMP2, ARG80, ERB1, YMR052C-A, STV1, AAC1, FET3, SEN15, SAM37, RNA14, AEP1, SOV1, ABF2, PDS5, SEC14, YMR082C, ADH3, YMR084W, YMR086C-A, VBA1, YTA12, YMR090W, NPL6, SNO1, YMR099C,
MUB1, LAF1, YPK2, PGM2, ILV2, HFD1, YMR114C, MGR3, SPC24, SHH3, YMR122C, EPO1, DLT1, SAS2, ERG29, RIM11, YMR141C, TIF34, LDO45, LDO16, ATG16, HLJ1, DNF3, MSS11, ALD3,
DDR48, SIP18, MMT1, FPY1, YMR181C, YMR187C, MRPL24, ICY1, VTI1, EFR3, SCJ1, GUA1, TRS130, ESC1, MRE11, MTF1, RPS10B, PEP5, FUS2, RNA1, DFG5, YHM2, ZRC1, ADG3, HOR7,
TRM732, YMR265C, RRN9, DSK2, ATR2, GPI12, YKU70, NGL2, DSS1, ABZ2, HER2, JNM1, PRC1, LIP1, DYN3, ADE4, ADH2, GLC8, FET4, SNZ2, RPD3, PEX6, MDJ2, KRE1, HXT14,
ATP11, RFA2, KRI1, MCK1, YPT11, RPL18B, MRX6, MSB3, MID1, HCH1, SEC2, BNI1, LYP1, IST1, ORC5, ATX1, DSL1, RTC4, MPA43, CRS1, VPS75, SLA2, KEX2, BNI4, PDR16,
ADE12, IES2, MRX7, RTT106, YNL205C, SPS19, YNL195C, YNL193W, KAR1, SWT21, UBP10, MRPL19, YNL174W, APC1, RIA1, RPL42A, YGP1, ASI2, IGO1, NSG2, YCK2, INN1, ALF1, AAH1, FPR1,
YNL134C, CPT1, TEP1, ESBP6, TOM70, DCP2, MLS1, DMA2, DBP2, CYB5, NOP15, YNL108C, LEU4, POL1, MIC27, PHO23, APP1, YPT53, NST1, RHO2, YNL089C, PMS1, SWS2, TPM1, IMP4,
LAT1, YNL058C, OCA2, POR1, COG5, ALG11, SLM2, YIP3, SIW14, KTR5, FAP1, RCM1, PUB1, PBI2, SPO1, ASI3, LST8, HRB1, PET8, CIT1, ATO2, VPS27, URK1, RCF2, MRPL50,
MPP6, YNR025C, CPR8, PPG1, ABZ1, EGO4, MVD1, AGA1, PET494, TRM112, BRE5, ESF2, BIO4, MNT4, FRE4, YNR061C, PUL4, YNR066C, HXT17, AIF1, BDS1, YOL163W, YOL162W, YOL159C-A, HPF1,
ZPS1, FRE7, YOL150C, DCP1, CTR9, NOP8, RIB4, PPM2, MED7, MDH2, TRM13, TRM11, HRP1, RPL18A, MSN1, PAP2, SKM1, ZEO1, ITR2, TPT1, WRS1, HMI1, RFC4, SPO21, MPD2,
DUF1, PHM7, REX4, BRX1, MDM20, SDH5, MET22, CRT10, ARG1, YOL057W, PSH1, DDR2, RRT8, LDS2, PSK2, NOP12, RPP2A, PRE6, YOL037C, OPI10, LAG2, IFM1, TOS7, CMK2, RCL1,
TOP1, IZH2, UTP23, TSR3, YOR008C-A, TIR4, AUS1, RTS1, YOR015W, SFM1, AHC1, BUB3, CIN5, DFG16, SHE4, CYC2, CKB2, GLO4, WHI2, TOM6, DBP5, YOR050C, ETT1, NOB1, ASE1,
YOR062C, CYT1, ALG8, NRT1, SKI7, BUD21, DIA2, OST3, RKI1, RPS7A, YOR097C, KTR1, OST2, VAM3, INP53, TFC7, YOR111W, AZF1, RPO31, RPT5, RIO1, YOR121C, PFY1, ADE2, VPS17,
SFL1, ARP8, ELG1, YOR146W, RPB2, ATG40, ISN1, PET123, SME1, PNS1, DDP1, YOR169C, LCB4, DCS2, MPC54, SER1, GSP2, YOR186W, IES4, MRM1, NPT1, RUD3, RCN2, RPB8, YOR225W,
HER1, MGE1, RPL33B, HES1, PUS7, DGA1, APC5, CLP1, SEC63, TRE2, RPT4, GCD1, DSE3, RBL2, PAC1, VPH1, YTM1, MOD5, CAF20, HEM4, YOR282W, YOR283W, HUA2, RDL2, SNF2,
YPK9, YOR292C, YOR296W, TIM18, YOR302W, CPA1, SLY41, SNU66, YOR314W, MYO2, SNC2, VMA4, MRS2, ALA1, TEA1, YOR338W, YOR343C, TYE7, PYK2, PUT4, CIN1, TFB6, SOG2, MSC6, GDS1,
SNX3, VTS1, PDE2, PRT1, SCP1, RAD17, MRS6, GPB1, ALD4, AMF1, FIT3, FEX1, YPL277C, SAM4, ATP15, MDL2, ACM1, DIP5, KEL3, FUM1, CLN2, YPL247C, RBD2, HUT1, IQG1,
CIN2, SUI3, USV1, GRE1, SAR1, BMS1, YPL216W, LEA1, PUS1, NIP7, IPL1, YPL205C, TPK2, AFT2, YIG1, OXR1, MIY2, MF(ALPHA)1, YPL185W, YPL182C, CTI6, TCO89, NIP100, OYE3, MRX4,
ATG29, AIM44, TGS1, PRM4, PRP46, PPT2, PXA1, TAF14, NAN1, KAP120, RNY1, DBP1, YPL113C, PEX25, GDE1, YPL108W, DPC25, SYH1, MSD1, INA17, MGR2, EEB1, NOG1, RPS6A, SEC16,
YPL071C, YPL068C, CWC27, TIM50, YPL062W, SUR1, LCL1, LEE1, ARL3, SGF11, VPS16, NOP4, SSN3, MRX11, MET31, PMA2, YPL035C, YFS1, ERG10, SKS1, CIP1, RRP12, CHL1, TFC8, ULA1,
HAT1, PDH1, YPR003C, SUT2, MRX21, YPR014C, TIF6, DSS4, MCM4, ATP20, SDD4, EAF3, ATH1, CSR2, HTS1, IRC16, PUF2, RPL43A, YPR050C, MAK3, SMK1, YMC1, ARO7, FCY1, UBA3,
MED1, YPR071W, LTP1, TKL1, GRS2, DIB1, YPR084W, SUA7, SRP54, ASR1, SYT1, MRPL51, SNT309, FHL1, COG4, GLD1, MRD1, ALE2, RRG8, YPR127W, ANT1, SPN1, MSS18, RRP9, LOA1,
YPR146C, NCE102, YPR150W, ORC4, TIF3, MRP2, MET16, YPR170C, BSP1, YPR172W, PRP4, AOS1, GDB1, ATG13, MLC2, SKI3, QCR2, OPT2, YPR196W, ECM1, CNE1, ACS1, OAF1, SPC72, GIP4,
SNC1, DRS2, MAK16, LTE1, CCR4, NTG1, FUN14, EFB1, VPS8, SEN34, ADE1, CDC15, DFP1, FLO1, PKC1, SFT2, ATP1, YBL094C, RPL32, BOI1, YBL081W, RPS8A, PRX1, KIP1, SKT5,
PTC3, YBL055C, PIN4, FUI1, URA7, MRPL16, POL12, YBL029C-A, NCL1, MCM2, FUS3, RRN6, ALK2, ECM15, COQ1, UGA2, DSF2, HHT1, YBR012C, MNN2, FUR4, OLA1, ETR1, RPL4A, HMT1,
SCO1, CHS2, QDR3, ZTA1, FMP23, YRO2, PRP6, UBP14, TSC3, TRM7, YBR062C, ECM2, NRG2, TIP1, BAP2, ALG14, YBR071W, TEC1, MIS1, RFC5, KHA1, GWT1, ARG3, EXO70, ALY2,
APQ13, PSF2, UTP18, MPM1, YJL064W, LAS21, BNA3, YHC3, BIT61, IKS1, ZAP1, LOG1, MTR4, CHM7, MHP1, NUP192, TAD2, ECM19, LYS20, GIP2

RNA-seq analysis - WT vs TF Mutant (indirect evidence; Hong 2018, PMID 29620523). Strain FY4. Condition: Cells cultured in ammonium-limited chemostats.Strain bearing single GAT1 missense mutations gat1-3 (R345G). Transcription factor gene mutation. Genes regulated, sign not stated (2021):
SEO1, YAL064W-B, PHO5, PBY1, YBR096W, VPS15, MMS4, FES1, EXO84, VID24, AIM3, CMD1, YSA1, YBR116C, GRS1, VMA2, OPY1, CCZ1, CKS1, MEC1, YBR137W, ATG42, BMT2, SUP45, TBS1,
CNS1, ICS2, AMN1, TOS1, EXO5, ARL1, SSE2, NPL4, SEC66, SMY2, UMP1, RPS6B, YPC1, YBR184W, GDT1, PGI1, YBR197C, KTR4, DER1, YBR206W, DUR12, NGR1, MET8, SDS24, PYC2,
PCS60, TDP1, YBR225W, ROT2, OM14, ARC40, PRP5, THI2, GPX2, ENP1, SPO23, SRB6, TRS20, MTC4, SHM1, YPT10, TSC10, SDH8, UBX7, CHK1, PPS1, DPB3, SAF1, YBR284W, CTP1,
SUL1, PCA1, PHO89, MAL33, MRC1, KRR1, PRD1, PBN1, KTA1, MGR1, PDI1, YCL041C, GLK1, ATG22, SRO9, MXR2, RRP7, HIS4, BIK1, LEU2, NFS1, DCC1, BUD3, YCL002C, CIT2,
YCR006C, DFP3, ADY2, ADP1, PGK1, POL4, CTO1, CWH43, MAK31, PMP1, YCR025C, NPP1, FEN2, RPS14A, BPH1, RRP43, PHO87, TAF2, YCR043C, BUD23, THR4, PWP2, YIH1, TAH1, ATG15,
CPR4, RSA4, SOL2, FUB1, SRB8, TRX3, FIG2, MSH3, CDC50, HMRA1, GIT1, YCR099C, EMA35, YCR102C, RDS1, LRG1, GUD1, AIM6, PHO13, YPD1, PTP1, GCS1, SHS1, HBT1, FMP45,
CDC13, RRI1, PRR2, YDL211C, UGA4, NHP2, GLE1, YCX1, RTN2, MRPL11, TRM8, MGT1, GGC1, PPH22, YDL186W, YDL185C-A, GLT1, UGX2, NRP1, CDC36, CDC9, CMR1, SAS10, RPC53, NOP14,
YDL144C, CCT4, BPL1, RDI1, RPL41B, CDC53, STF1, VCX1, UBP1, YDL118W, CYK3, YDL114W, TRM3, YDL109C, MSS2, QRI1, BUG1, SNU23, SRP14, UBX3, LUC7, YDL086W, YDL085C-A, SUB2, RPL13A,
RPP1A, THI3, MRK1, RPL31A, YET3, COX9, IDP1, UBC9, SYO1, YDL062W, PSA1, LHP1, STP4, MTF2, YDL041W, NAT1, PUS9, SLM3, DBP10, PRP9, YDL023C, GPM2, RPN4, OSH2, TSC13,
NOP1, SLX5, YDL012C, YDL011C, ATP16, YRB1, RPL4B, DAD1, KCS1, DAS2, SES1, RPS11A, NSI1, MIX14, MRH1, LYS14, ENA1, RPC11, TPI1, CDC34, EMC10, UBC5, MAK21, YDR061W, LCB2,
RPS13, RRG1, RTR2, DOA4, FMP16, PPH3, SHU2, VPS41, PDC2, RRP8, TVP23, AFR1, ILT1, YDR094W, GIS1, GRX3, BMH2, ARX1, SPO71, TMS1, TMN2, FOB1, PDS1, MRX14, MRPL1,
APC4, VBA4, TRM1, INO2, YDR124W, ECM18, SWF1, ARO1, FIN1, YDR131C, MRX16, YCF1, RGP1, MTQ2, SAN1, SWI5, EKI1, NUM1, CTH1, GIR2, CPR1, RPA14, YDR157W, HOM2, SAC3,
SSY1, HMO1, CSN9, NVJ3, PLP1, MSS116, REF2, YDR199W, MSC2, EBS1, UPC2, AHA1, ADR1, YDR222W, ADK1, YDR230W, RTN1, SEC26, SNU56, PEX5, YDR250C, BTT1, CHL4, RKM4, YDR262W,
AKR1, PEX10, CIA1, CCC2, MTH1, RNH202, RRP45, PHM6, ZIP1, MGP12, SSD1, HDA2, BFR2, CPR5, HNT2, SUM1, TFB1, HIM1, SWA2, DAD4, MRPL35, TIM11, PEP7, UTP4, YCG1,
YDR327W, SKP1, UBX5, GPI8, MRP1, PAL1, ATP22, YPQ2, GGA1, EAF1, SEM1, CDC40, KEI1, YPR1, CTS2, VPS74, FRQ1, PHO92, BCS1, ARH1, RGA2, SDH6, NKP1, EFT2, SHE9,
RPT3, NCB2, RPB7, MRP20, STE14, RRP17, YDR413C, YDR417C, RPL12B, RAD30, SIP1, RPN9, CYM1, YDR433W, GPI19, LRS4, APT2, YDR444W, UTP6, YHP1, TSA2, YDR455C, PFA5, MFA1, PKH3,
RPL27B, SNM1, PEX29, RIB3, SLD5, PKH1, IZH1, MZM1, RSM28, ITR1, SMT3, GRX2, EUG1, FPR2, AGE1, RBA50, HLR1, CAB1, YDR535C, FDC1, IRC4, YEL073C, RMD6, DLD3, YEL067C,
HPA3, SIT1, CAN1, SOM1, POL5, RPL12A, RML2, GLY1, GDA1, YEF1, CYC7, RAD23, BUD16, SNU13, PMP2, VAB2, MNN1, NOP16, YND1, NUG1, YER010C, HEM14, FAA2, BIM1, GPA2,
YAT2, GCD11, CHO1, MIG3, FIR1, ZRG8, ARB1, MXR1, SAH1, MEI4, SPO73, CAJ1, RSM18, HOM3, HIS1, RPL34A, FCY22, GPP2, ALD5, RPS24A, AIM9, YER084W, SBH1, RAD51, UBP9,
UBC6, SSA4, MAM1, SLX8, SCS2, DSE1, RSP5, NSA2, LCP5, COM2, PMD1, RTR1, FTR1, PEA2, SPI1, UBP3, COG3, YER158C, BUR6, SPT2, RAD4, RAD3, TMT1, BMH1, FAU1,
PUG1, SNO3, AQY3, RIM15, CAK1, STE2, BUD27, GAT1, SMX2, MDJ1, IES1, BLM10, SPB4, YPI1, RPN11, CMK1, FAB1, ROG3, PES4, LSB3, HIS2, ULI1, MET10, SMC2, RRT5,
RPL29, IRC5, RMD8, KGD4, PRE4, RET2, YFR056C, HFM1, ZIP2, PDE1, BRR6, RTF1, HAP2, MTO1, SEC15, EMC4, SAP4, OST5, VRG4, SDT1, EDC1, YGL214W, SKI8, SIP2, CHC1,
MCM6, MDS3, YGL193C, CDC55, YGL185C, STR3, GTS1, ATG1, MPT5, SAE2, NUP49, ROK1, SPO74, SUA5, YGL165C, YRB30, RAD54, SUT1, YIP5, AIM14, RCK1, ARI1, LYS5, PEX14, YGL152C,
NUT1, ARO2, TIP20, ROG1, GPI10, HUL5, RPL1B, YGL132W, CEG1, RSM23, MET13, GPG1, CUE3, ARC1, YGL102C, SEH1, TOS8, PAN2, SPC105, MMS2, MIY3, YGL081W, RPL7A, AFT1, RPB9,
MNP1, ALG2, PYC1, ERV14, YGL052W, MST27, YGL042C, PNC1, VIR1, YGL034C, AGA2, RPL30, CKB1, ERG4, MPO1, BRP1, COG7, SWC4, TFG2, STF2, YGR011W, SNU71, UGA1, VMA7, RPS25A,
MSP1, MTE1, YGR054W, MUP1, LST7, ADE6, YGR064W, VHT1, YGR069W, UPF3, PAC10, YGR079W, SLX9, PIL1, NNF2, PRP31, DBF2, RRP46, ESP1, TEL2, NOP7, SRB5, VMA21, VOA1, YGR107W,
CLB6, YGR114C, SPT6, YGR117C, COG2, ASN2, YGR126W, UTP8, YGR130C, PHB1, PEX4, YGR137W, TPO2, CBF2, ENP2, ECL1, GPC1, RSR1, PTI1, MTR3, NSR1, TIF4631, GTR2, MRPS35, PEX35,
YIP1, CBP4, ERG1, OKP1, TIM13, QCR9, HGH1, BUB1, CRH1, YGR190C, PMT6, ELP2, YGR201C, PCT1, YCH1, SLI1, GPI1, CRM1, YGR219W, TOS2, PET54, AMA1, SMI1, PHB2, NAS6,
YHB1, MIC26, PEX21, YAP1802, YGR242W, MPC3, SDA1, BRF1, CPD1, SOL4, GND2, SAY1, MES1, FOL2, EFG1, SCW4, YOR1, BGL2, BIO2, ARN2, ARN1, EFM1, RPL8A, ECM29, OPI1,
RPS20, PRS3, YAP3, MRP4, RPL14B, OSH7, LEU5, NEM1, STP2, ERG11, SOD2, RPL27A, ARD1, YSC84, RPS27B, MAS2, YHI9, RRM3, ERC1, YHR033W, PIH1, BRL1, MSC7, SRB2, INM1,
SMF2, CPR2, SSZ1, SSF1, ERG7, NOP10, OSH3, PPE1, KSP1, GAR1, YNG2, MSR1, YHR095W, SBE22, GRE3, ERP5, UBA4, CIA2, ANS1, FUR1, ARP1, YHR130C, YHR131C, ECM14, WSS1,
ARO9, YHR138C, SPS100, YHR140W, RPL42B, DSE2, SKG6, SPO12, LIN1, DNA2, ATG7, ENO2, CTR2, FMO1, STB5, ERG9, LNP1, EGD2, NVJ1, UTP9, AIM18, AIM46, RPN10, RPS4B, MNL1,
SCH9, BAT1, YIL165C, NIT1, YIL163C, POT1, RRD1, ESL1, MCM10, MLP2, RPL40A, PAN6, YIL141W, TMA108, OM45, RPL16A, RRT14, SIM1, POG1, QDR2, SHQ1, DPH1, YIL102C, XBP1, SGA1,
PRK1, UTP25, AVT7, YIL086C, KTR7, RCI37, PCI8, YRB2, SNP1, YIL059C, VHR1, YIL055C, YIL054W, GPP1, PCL7, SYG1, PIG2, PRM2, CKA1, CAP2, SSM4, EMA17, YIL028W, EMC5, IRR1,
VID28, BAR1, TIR3, YIA6, EPS1, BET1, CFD1, YIL001W, SGN1, AIM21, IST3, PAN1, EGH1, DSN1, SEC11, DAL1, DAL4, DAL2, DCG1, DAL3, LYS1, YJL215C, OPT1, PEX2, CBP1,
NUC1, LAA1, YJL206C, NCE101, PRP21, YJL193W, RPS14B, RPL39, MNN5, ATG36, GON7, RBH1, ATP12, PFD1, CPS1, TOH1, ERG20, JJJ2, FMP33, CIS3, SSY5, YJL152W, SNA3, ROQ1, YAK1,
RPB4, RPS21B, LCB3, YJL132W, PBS2, NIT2, ALB1, YJL118W, PHO86, NCA3, GSH1, LSB6, PHS1, BBC1, MAD3, YJL009W, CTK2, SYS1, COX16, PRE3, MPP10, MRX12, SAG1, APL1, MET3,
CAL4, PEX39, GPI14, TMA22, TES1, RAV1, RAD26, HUL4, URB2, SSC1, ANB1, OSM1, RAD7, BFA1, KCH1, MNN14, RPA12, CCT5, ARP3, TOR1, RFC2, HAM1, MOG1, BNA2, YJR079W,
AIM24, EAF6, YJR087W, EMC2, GRR1, JJJ3, YUH1, VPS25, URA8, LIH1, ABM1, YMR1, PXP2, NNF1, RSM7, STE24, RPS5, ENT3, EFM3, MNS1, SGM1, TIM8, IML1, YJR142W, PMT4,
RPS4A, HMS2, DAL5, YKL222C, FRE2, JEN1, OXP1, SAC1, TRP3, STE6, LOS1, PTK1, PEX1, YKT6, MIA40, MST1, ACP1, DPH2, FAT3, SPE1, FAS1, YKL177W, EBP2, KKQ8, TPK3,
MCD4, PIR3, KDX1, ELF1, RCN1, RPS27A, RSM22, GPM1, NNR2, SDH1, RPT1, SDH3, YKL136W, APL2, RCI50, RMA1, SRP21, DGR2, OAC1, SBA1, APN1, KTI12, SLD2, YKL107W, AAT1,
GFA1, APE1, HSL1, MTC2, CWP2, BUD2, MDH1, HOT13, RRP14, PSG1, AAN1, OSI1, NUP100, YET1, MNR2, MSN4, FBA1, NUP120, OAR1, ANR2, PRI2, MMO1, PHD1, VPS24, NFU1,
PTM1, AIM26, UGP1, TUL1, TTI1, YKL031W, MAE1, TFA1, GPX1, SKA1, SPT23, RAM2, SWD2, HCS1, ATP7, PUT3, ARC19, PRP40, CCE1, UFD4, MRT4, CAP1, BYE1, MET14, PAP1,
ECM9, YKR005C, MRPL13, MEH1, FOX2, FPT1, PRY2, YPT52, YKR015C, MIC60, HEL1, YKR018C, VPS51, GCN3, SET3, SPO14, CAF4, YKR041W, UTH1, UIP5, YKR045C, FMP46, TRK2, YSR3, TIF1,
UTP30, LAS1, BET3, YKR070W, DRE2, SIS2, YKR075C, ECM4, RPF2, NUP133, PRP16, TVP38, TGL4, RPL40B, UBP11, SIR1, MMP1, HSU1, YCT1, YLL053C, FRE6, ATG10, VPS13, YLL032C, HSP104,
PAU17, SSA2, POM33, KNS1, BPT1, PUF3, DRS1, MMM1, YLR001C, NOC3, CMS1, PAM18, LOT6, PML1, PSR2, IRC25, UBR2, AAT2, RPL15A, SMF3, YLR036C, PAU23, RIC1, YLR041W, STU2,
YLR046C, RPS0B, IES3, NRS1, OSW2, SHM2, PER33, SPC3, FYV7, RGR1, BUD20, YLR076C, EMP46, GAL2, EMP70, ALT1, XDJ1, GEP5, SUL2, YLR101C, CDC45, LCL2, YLR108C, CCW12, YLR111W,
YLR112W, YLR126C, DCN1, ZRT2, USB1, CKI1, SLX4, RMP1, SPE4, SMD3, PEP3, GID11, STM1, PCD1, ACS2, RPS31, YLR169W, DPH5, CBF5, YLR177W, TFS1, SWI6, TOS4, PWP1, PBA1,
HMX1, ENT2, HRD3, TUB4, UTP13, IFH1, ADY4, YLR232W, THI7, FAR10, ARV1, SYM1, HAP1, YLR257W, GSY2, LCB5, YPT6, PDR8, SEC22, YLR269C, DCS1, YSH1, YLR279W, ECI1, MEC3,
GUF1, GCD7, YHC1, MET17, STT4, UBC12, ATG39, MRPL15, SPH1, EST2, BUD6, CWC24, MID2, NUP2, FKS1, GAS2, YLR345W, ORM2, LUG1, BUD8, ATG33, YLR358C, NMD4, GRX8, SSQ1,
ARC18, ELO3, VID22, FBP1, CTF3, ART10, CST9, DUS3, SEI1, RPL31B, UTP21, BER1, INA1, CDC73, YLR419W, URA4, RPN13, DCK1, MAG2, CRN1, SEN1, ATG23, ECM30, CAR2, LSM3,
RPS1A, SIR3, FPR4, HMG2, LEU3, SST2, YLR456W, NBP1, YML131W, MSC1, GTR1, NDI1, NGL3, NAB6, TAF8, DAT1, BUL2, YML108W, PML39, URA5, MDM1, NUP188, CAC2, YML101C-A, CUE4,
TSL1, YML099W-A, VPS9, RAD10, UTP14, YML082W, DUS1, HMG1, ERV41, RPS1B, HUG1, SML1, IMD4, SPC2, GAL80, AIM32, PRP39, RRN11, CGI121, YML034C-A, SRC1, RAD52, RCF1, USA1, YOX1,
RPS17A, APT1, UNG1, TRM9, UBX2, YML009C-A, ERG6, YPT7, MIX17, MVP1, CLU1, BUD22, PEX9, UBC7, PEX12, TAP42, FAR8, RSF1, ARP9, RCH1, IMP2, MSN2, SUB1, ARG80, CSM3,
ERB1, YMR052C-A, FET3, SEN15, SAM37, ARG7, SOV1, AVO2, NAT4, TVP18, SDD2, VPS20, SEC14, YMR082C, YMR084W, VBA1, YMR090W, NPL6, CTF13, SNO1, YMR099C, SRT1, LAF1, YPK2, PGM2,
MYO5, HFD1, YMR114C, MGR3, SHH3, YMR122C, EPO1, ECM16, GID8, SIP5, TIF34, LDO45, SWP1, ATG16, HLJ1, DNF3, MSS11, PAH1, MLH1, ALD3, HOT1, YMR172C-A, ECM5, MMT1, FPY1,
SPT21, RGM1, SSO2, SPG5, YMR196W, ERG2, TOM40, YMR206W, ERG12, DML1, EFR3, CEF1, SCJ1, GAS3, TRS130, ESC1, UBP8, MRE11, MTF1, RRP5, PEP5, FUS2, RNA1, DFG5, RNT1,
YHM2, ADG3, HOR7, PET111, PPA2, ZDS1, BUL1, DSK2, ATR2, GPI12, YKU70, HER2, PRC1, LIP1, DYN3, ATM1, ADH2, YMR304C-A, PSE1, NIP1, GLC8, DIA1, YMR321C, SNZ2, RPD3,
MDJ2, ATP11, DAL82, ZIM17, KRI1, MCK1, YPT11, RPL18B, MRX6, RIM21, MSB3, MID1, HCH1, TOF1, SEC2, PIK1, IST1, ATX1, DSL1, MPA43, RPA49, VPS75, SLA2, URE2, POP1,
ADE12, IES2, MRX7, YNL208W, RIO2, YNL205C, SPS18, SPS19, PSY2, YNL195C, YNL193W, KAR1, UBP10, MRPL19, NOP13, YNL174W, APC1, SKO1, RPL42A, CBK1, ASI2, IGO1, ALF1, AAH1, EAF7,
FPR1, CPT1, TOM70, MLS1, DBP2, NOP15, YNL108C, LEU4, POL1, RAS2, APP1, YPT53, NST1, RHO2, SWS2, TPM1, APJ1, IMP4, LAT1, YDJ1, MTQ1, NOP2, OCA2, POR1, SFB2,
SLM2, LAP2, YIP3, COG6, YNL034W, SIW14, FAP1, RCM1, HDA1, PUB1, PYP1, SIS1, LST8, PET8, RLP7, DOM34, CIT1, ATO2, SWM2, VPS27, RCF2, ATP23, MRPL50, SNF12, SEC12,
BUD17, ZNG1, ABZ1, MRPS12, DBP6, YNR042W, MVD1, AGA1, PET494, TRM112, BRE5, NOG2, ESF2, BIO4, PUL4, YNR064C, YNR066C, BSC5, BDS1, YOL163W, YOL162W, YOL159C-A, HPF1, ZPS1, GRE2,
DCP1, PEX11, CTR9, NOP8, RIB4, MED7, HRT1, RPL25, MDH2, TRM13, HRP1, RPL18A, YOL118C, RRI2, MSN1, PAP2, SKM1, MSB4, MDY2, YOL107W, TPT1, WRS1, MPD2, ATG34, REX4,
MDM20, THP1, SDH5, NUF2, PRS5, GPD2, DDR2, SPE2, RRT8, LDS2, PSK2, NTG2, RPP2A, PRE6, YOL037C, OPI10, MIM1, LAG2, DIS3, TOS7, CMK2, IRC10, HTZ1, IZH2, UTP23,
RTS1, AHC1, BUB3, CIN5, DFG16, AKR2, SHE4, PEP12, CYC2, CKB2, GLO4, WHI2, DBP5, YOR050C, TMC1, YOR053W, NOB1, ASE1, YNG1, CYT1, MSA1, ALG8, ATX2, DIA2, OST3,
TMA46, RKI1, RPS7A, YOR097C, KTR1, OST2, AZF1, RPO31, GCY1, YOR121C, PFY1, RGA1, ADE2, VPS17, IRC14, ARP8, ELG1, SPP2, MRPL23, ATG40, PDR5, SLP1, NFI1, PET123, SME1,
MTR10, SWT1, RPS28A, YOR169C, LCB4, DCS2, MPC54, SYC1, DCI1, SER1, YOR186W, IES4, TOA1, YOR200W, MRM1, NPT1, RPB10, RCN2, YOR225W, HER1, WTM1, MKK1, MGE1, RPL33B, DFR1,
HES1, SSP2, CLP1, SEC63, CDC31, RPT4, GCD1, GPN2, DSE3, VPH1, YTM1, YOR283W, HUA2, RDL2, RRP36, SNF2, YPK9, YOR292C, UAF30, YOR296W, TIM18, MUM3, YOR302W, CPA1, BIL1,
NOP58, YOR314W, COT1, YOR318C, GNT1, SNC2, VMA4, ALA1, TYE7, PYK2, PUT4, TFB6, SOG2, MSC6, GDS1, SNX3, PDE2, PRT1, PIP2, SCP1, RAD17, MRS6, GPB1, NUD1, ALD4,
AMF1, FRE3, FIT3, YOR385W, YOR389W, YPL278C, YPL277C, SAM4, MDL2, KAR9, DIP5, KEL3, YPL257W, CLN2, GYP5, GAL4, YPL247C, RBD2, IQG1, CIN2, SUI3, USV1, ALG5, SAR1, YPL216W,
PUS1, YPL205C, TPK2, ETL1, OXR1, MIY2, NAB3, MF(ALPHA)1, YPL185W, YPL182C, CTI6, TCO89, NIP100, COX10, OYE3, DAP1, YPL162C, TGS1, PRM4, KIP2, RAD53, PRP46, ATG5, PPT2, NOP53,
YPL142C, UME1, ISU1, NAN1, KAP120, SPC29, VPS30, DBP1, BEM3, YPL114W, YPL113C, PEX25, YPL108W, DPC25, MSD1, ELP4, INA17, EEB1, NOG1, SSU1, RLM1, YPL088W, SEC16, BRO1, RPL21B,
GCR1, YPL071C, VPS28, CWC27, PDR12, SUR1, LCL1, LEE1, ARL3, SGF11, VPS16, NOP4, SSN3, ISM1, MET31, EGD1, PMA2, YPL035C, SKS1, YPL025C, RMI1, MET12, RAD1, CIP1, RRP12,
TAF3, RET3, CHL1, ULA1, SNF8, HAT1, YPR003C, AIM45, ICL2, HAA1, RPA135, YPR014C, TIF6, MCM4, ATP20, AGC1, EAF3, CCL1, NTO1, SRO7, IRC16, TIF5, PUF2, MSF1, ATG11,
YPR050C, MAK3, NHP6A, SMK1, YPR063C, YPR064W, UBA3, MED1, YPR071W, TKL1, YPR078C, MRL1, GRS2, DIB1, SRP54, ASR1, SYT1, SNT309, FHL1, GLD1, MRD1, ALE2, THI22, SPN1, YPR136C,
RRP9, KAR3, NCE102, TPO3, ORC4, MET16, YPR170C, BSP1, YPR172W, PRP4, GDB1, ATG13, MLC2, SKI3, QCR2, OPT2, OAF1, SPC72, CLN3, MTW1, POP5, GIP4, SNC1, DRS2, MAK16,
LTE1, PMT2, FUN26, CCR4, ATS1, FUN14, TFC3, SWD1, SEN34, ADE1, SFT2, ATP1, RPL32, MAP2, RPL23A, BOI1, CDC27, YBL081W, ILS1, PRX1, KIP1, SKT5, MOH1, RRT1, FUI1,
MRPL16, POL12, LSM2, NCL1, POP8, FUS3, YBL012C, SLA1, LDB7, ECM15, RER2, COQ1, UGA2, DSF2, HHF1, YBR012C, YBR013C, GRX7, MNN2, CPP1, KAP104, GAL1, HMT1, SCO1, QDR3,
ZTA1, FMP23, YRO2, MUM2, TSC3, TRM7, CNM1, ECM2, TIP1, BAP2, ALG14, YBR071W, SLM4, RPG1, TEC1, MIS1, RFC5, ARG3, ALY2, SCP160, PRY1, PRY3, APQ13, PSF2, UTP18,
YJL068C, YJL067W, MPM1, LAS21, BNA3, YHC3, BIT61, LOG1, TDH1, MTR4, CHM7, UBX6, MHP1, NSP1, NUP192, HCA4, BET4, ECM19, CSH1, LYS20, YER053C-A
